3-Ethylphenol
KEGG compound C14386

[Properties]
Formula: C8H10O
Exact mass: 122.0732
Mol weight: 122.16

[Comment]
2-Ethylphenol
4-Ethylphenol

[Cross-references]
CAS: 620-17-7
PubChem: 17395386
NIKKAJI: J2.086I
